Cysteine and methionine metabolism in Pseudomonas putida
Subsystem of Nogales2020 - Genome-scale metabolic network of Pseudomonas putida (iJN1462) (BioModels BIOMD0000001093), a genome-scale metabolic model of Pseudomonas putida. It holds 24 reactions and 31 genes.
The model assigns no subsystems; reactions are grouped by the KEGG pathway of their KEGG reaction, so a group may be only a fragment of its pathway.

1. Aspartate kinase (ASPK), EC 2.7.2.4
   L-Aspartate + ATP ⇌ 4-Phospho-L-aspartate + ADP  (cytosol)
   Genes: lysC

2. Aspartate-semialdehyde dehydrogenase (ASAD), EC 1.2.1.11
   L-Aspartate 4-semialdehyde + NADP+ + Phosphate ⇌ 4-Phospho-L-aspartate + H+ + NADPH  (cytosol)
   Genes: asd

3. L-cysteine sulfinic acid desulfurase (CYSSADS), EC 4.1.1.12, 4.4.1.1
   3-Sulfino-L-alanine + 2 H+ → L-Alanine + Sulfur dioxide  (cytosol)
   Genes: csdA

4. Homoserine dehydrogenase (NADPH) (HSDy), EC 1.1.1.3
   L-Homoserine + NADP+ ⇌ L-Aspartate 4-semialdehyde + H+ + NADPH  (cytosol)
   Genes: PP_0664 or hom

5. Homoserine O trans acetylase (HSERTA), EC 2.3.1.31
   Acetyl-CoA + L-Homoserine ⇌ O Acetyl L homoserine + CoA  (cytosol)
   Genes: metX and metW

6. O acetylhomoserine  thiol  lyase (AHSERL2), EC 2.5.1.49
   O Acetyl L homoserine + Hydrogen sulfide → Acetate + H+ + L-Homocysteine  (cytosol)
   Genes: PP_2528 or metZ

7. Cystathionine beta synthase (CYSTS), EC 4.2.1.22
   L-Homocysteine + L-Serine → L-Cystathionine + H2O  (cytosol)
   Genes: PP_0658

8. Cystathionine g lyase (CYSTGL), EC 4.4.1.1
   L-Cystathionine + H2O → 2-Oxobutanoate + L-Cysteine + Ammonium  (cytosol)
   Genes: PP_4594 or metB

9. Cysteine Desulfhydrase (CYSDS), EC 4.4.1.28, 4.4.1.8, 4.4.1.1
   L-Cysteine + H2O → Hydrogen sulfide + Ammonium + Pyruvate  (cytosol)

10. Cysteine synthase (CYSS), EC 2.5.1.47, 2.5.1.65
   O-Acetyl-L-serine + Hydrogen sulfide → Acetate + L-Cysteine + H+  (cytosol)
   Genes: cysK or cysM

11. O-succinylhomoserine lyase (L-cysteine) (SHSL1), EC 2.5.1.48
   L-Cysteine + O-Succinyl-L-homoserine → L-Cystathionine + H+ + Succinate  (cytosol)
   Genes: metB or PP_4594

12. Cystathionine b-lyase (CYSTL), EC 4.4.1.8
   L-Cystathionine + H2O → L-Homocysteine + Ammonium + Pyruvate  (cytosol)

13. Homocysteine S-methyltransferase (HCYSMT), EC 2.1.1.10
   S-Adenosyl-L-methionine + L-Homocysteine → S-Adenosyl-L-homocysteine + H+ + L-Methionine  (cytosol)
   Genes: PP_0658

14. Adenosylhomocysteinase (AHCi), EC 3.3.1.1
   S-Adenosyl-L-homocysteine + H2O ⇌ Adenosine + L-Homocysteine  (cytosol)
   Genes: ahcY

15. Methionine synthase (METS), EC 2.1.1.13
   5-Methyltetrahydrofolate + L-Homocysteine → H+ + L-Methionine + 5,6,7,8-Tetrahydrofolate  (cytosol)
   Genes: metE or metH

16. Methionine adenosyltransferase (METAT), EC 2.5.1.6
   ATP + H2O + L-Methionine → S-Adenosyl-L-methionine + Phosphate + Diphosphate  (cytosol)
   Genes: metK

17. Methionine g lyase (METGL), EC 4.4.1.11
   H2O + L-Methionine → 2-Oxobutanoate + Methanethiol + Ammonium  (cytosol)
   Genes: mdeA

18. O-succinylhomoserine lyase (H2S) (SHSL2r), EC 2.5.1.48, 2.5.1.-
   Hydrogen sulfide + O-Succinyl-L-homoserine → H+ + L-Homocysteine + Succinate  (cytosol)
   Genes: PP_2528

19. L-methionine-S-oxide reductase (METSOXR1), EC 1.8.4.14, 1.8.4.13
   L-Methionine Sulfoxide + Reduced thioredoxin → H2O + L-Methionine + Oxidized thioredoxin  (cytosol)
   Genes: ((msrA or msrC) and trxC) or ((msrA or msrC) and trxA) or ((msrA or msrC) and trx)

20. 5-methylthioribose-1-phosphate isomerase (MTRI), EC 5.3.1.23
   5-Methylthio-5-deoxy-D-ribose 1-phosphate ⇌ 5-Methylthio-5-deoxy-D-ribulose 1-phosphate  (cytosol)
   Genes: mtnA

21. Serine O-acetyltransferase (SERAT_copy1), EC 2.3.1.30
   Acetyl-CoA + L-Serine ⇌ O-Acetyl-L-serine + CoA  (cytosol)
   Genes: cysE or PP_0228

22. O-acetyl-L-serine sulfhydrylase (SLCYSS), EC 2.5.1.47
   O-Acetyl-L-serine + Thiosulfate → Acetate + S-Sulfo-L-cysteine  (cytosol)
   Genes: cysM

23. 2-keto-4-methylthiobutyrate transamination (UNK3), EC 2.6.1.57, 2.6.1.5
   2-keto-4-methylthiobutyrate + L-Glutamate → 2-Oxoglutarate + L-Methionine  (cytosol)
   Genes: amaC or tyrB

24. Serine O-acetyltransferase (SERAT_copy2), EC 2.3.1.30
   Acetyl-CoA + L-Serine → O-Acetyl-L-serine + CoA  (cytosol)
   Genes: PP_0228 or cysE or PP_1110 or PP_3136

Genes: asd, lysC, cysK, cysM, csdA, PP_4594, metB, PP_0658, PP_0664, hom, metX, metW, metK, mdeA, metE, metH, msrA, msrC, trxC, trxA, trx, mtnA, cysE, PP_0228, PP_2528, amaC, tyrB, PP_1110, PP_3136, ahcY, metZ